A KEGG ortholog group

Reactions catalysed:
- Ammonia + 2 H2O + 6 Ferricytochrome c <=> Nitrite + 6 Ferrocytochrome c + 6 H+ (R05712)

Pathways:
- Nitrogen metabolism (map00910)
- Metabolic pathways (map01100)
- Microbial metabolism in diverse environments (map01120)
- Nitrogen cycle (map01310)

Modules:
- Dissimilatory nitrate reduction, nitrate => ammonia (M00530)

Functional classification:
- Enzymes > 1. Oxidoreductases > 1.7  Acting on other nitrogenous compounds as donors > 1.7.2  With a cytochrome as acceptor > 1.7.2.2  nitrite reductase (cytochrome; ammonia-forming)

The ortholog described above: nitrite reductase (cytochrome c-552)
KEGG ortholog K03385
Symbol: nrfA
EC: 1.7.2.2

Genes in model organisms:
- Escherichia coli K-12 MG1655: nrfA

Cross-references:
- COG: COG3303
- GO: 0042279

References:
- Einsle O et al. Structure of cytochrome c nitrite reductase. Nature 400:476-80 (1999) doi:10.1038/22802
